LPS lipid A biosynthesis in Fervidobacterium nodosum (strain ATCC 35602 / DSM 5306 / Rt17-B1)

Class: Bacterial outer membrane biogenesis

Member: Bifunctional protein GlmU, gene glmU (Fnod_0605), UniProt A7HKM7, EC 2.7.7.23, 2.3.1.157
  alpha-D-glucosamine 1-phosphate + acetyl-CoA = N-acetyl-alpha-D-glucosamine 1-phosphate + CoA + H(+) [RHEA:13725]
  N-acetyl-alpha-D-glucosamine 1-phosphate + UTP + H(+) = UDP-N-acetyl-alpha-D-glucosamine + diphosphate [RHEA:13509]
  Cofactors: Mg(2+)
  Location: Cytoplasm
  Evidence for the pathway: by sequence model
